SPI1: innate immunity interactions
Curated in InnateDB. Organism: Homo sapiens.

- BCL2A1 interacts with SPI1 (physical association; BCL2A1 dna). chromatin immunoprecipitation assay, myeloblast, promyelocytic leukemia cell line, PMID 20200559
- CD68 interacts with SPI1 (physical association; CD68 dna). unspecified method, PMID 16272311; unspecified method, PMID 12676954; electrophoretic mobility supershift assay, monocyte, peripheral blood, PMID 12676954; chromatin immunoprecipitation assays, monocyte, peripheral blood, PMID 12676954
- CEBPE interacts with SPI1 (physical association). coimmunoprecipitation, eosinophil, acute myeloid leukemia cell line, PMID 12202480
- CIITA interacts with SPI1 (physical association; CIITA dna). chromatin immunoprecipitation assay, dendritic cell, monocyte-derived dendritic cell, PMID 21216962
- CIITA interacts with SPI1 (transcriptional regulation; CIITA dna). chromatin immunoprecipitation assays, lymphocyte, Burkitt lymphoma cell line, PMID 15242870
- Complex of 4 interactors (physical association). pull down, PMID 9593745
- Complex of 4 interactors (physical association; CYBB dna). electrophoretic mobility shift assay, monocyte, histiocytic lymphoma cell, PMID 9593745
- EMR1 interacts with SPI1 (physical association). chromatin immunoprecipitation assay, monocyte, peripheral blood, PMID 15533720
- ERG interacts with SPI1 (physical association). pull down, PMID 9681824
- EVL interacts with SPI1 (transcriptional regulation; EVL dna). chromatin immunoprecipitation assays, promyelocytic leukemia cell line, PMID 19151778
- FES interacts with SPI1 (physical association; FES dna). unspecified method, PMID 8657143; unspecified method, PMID 9368014; electrophoretic mobility supershift assay, monocyte, histiocytic lymphoma cell, PMID 8657143
- GATA1 interacts with SPI1 (physical association; SPI1 dna). chromatin immunoprecipitation assay, lymphocyte, chronic myeloid leukemia cell line, PMID 28216155
- GATA2 interacts with SPI1 (physical association; GATA2 dna, SPI1 dna). chromatin immunoprecipitation assay, lymphocyte, chronic myeloid leukemia cell line, PMID 28216155
- GATA2 physically interacts with SPI1 (physical interaction). anti bait coimmunoprecipitation, PMID 18250304; pull down, PMID 10411939; two hybrid, PMID 10411939; pull down, PMID 18250304; pull down, PMID 10364157
- IRF1 physically interacts with SPI1 (physical interaction). anti bait coimmunoprecipitation, monocyte, histiocytic lymphoma cell, PMID 9593745; pull down, PMID 11483597; pull down, PMID 9593745
- IRF8 physically interacts with SPI1 (physical interaction). anti bait coimmunoprecipitation, monocyte, histiocytic lymphoma cell, PMID 9593745; pull down, PMID 11483597; pull down, PMID 9593745
- ITGAM interacts with SPI1 (physical association; ITGAM dna). unspecified method, PMID 8096519; electrophoretic mobility supershift assay, monocyte, histiocytic lymphoma cell, PMID 17203216; chromatin immunoprecipitation assay, promyelocytic leukemia cell line, PMID 19747912; electrophoretic mobility supershift assay, promyelocytic leukemia cell line, PMID 19747912; chromatin immunoprecipitation assay, monocyte, histiocytic lymphoma cell, PMID 21402070
- ITGAM interacts with SPI1 (transcriptional regulation; ITGAM dna). electrophoretic mobility supershift assay, monocyte, histiocytic lymphoma cell, PMID 8095266
- ITGAM physically interacts with SPI1 (physical interaction; ITGAM dna). electrophoretic mobility shift assay, PMID 10411939
- ITGAX interacts with SPI1 (physical association). electrophoretic mobility supershift assay, monocyte, histiocytic lymphoma cell, PMID 9295016
- JUN physically interacts with SPI1 (physical interaction). pull down, PMID 12091339; pull down, PMID 10411939; pull down, PMID 9681824
- LIMD1 interacts with SPI1 (physical association; LIMD1 dna). chromatin immunoprecipitation assay, monocyte, histiocytic lymphoma cell, PMID 21402070
- LY96 interacts with SPI1 (transcriptional regulation; LY96 dna). chromatin immunoprecipitation assays, liver cancer cell, PMID 19632992
- NF1 interacts with SPI1 (physical association; NF1 dna). chromatin immunoprecipitation assays, monocyte, histiocytic lymphoma cell, PMID 17200120
- SPI1 interacts with CLEC7A (physical association; CLEC7A dna). chromatin immunoprecipitation assay, monocyte, peripheral blood, PMID 27306059
- SPI1 interacts with CSF1R (physical association; CSF1R dna). unspecified method, PMID 8264604; chromatin immunoprecipitation assay, monocyte, histiocytic lymphoma cell, PMID 21659508
- SPI1 interacts with CSF1R (transcriptional regulation; CSF1R dna). electrophoretic mobility supershift assay, monocyte, histiocytic lymphoma cell, PMID 8264604
- SPI1 interacts with CTSK (physical association; CTSK dna). chromatin immunoprecipitation assay, osteoclast, peripheral blood mononuclear cell, PMID 15304486
- SPI1 interacts with CYBB (physical association; CYBB dna). affinity chromatography technology, myeloblast, promyelocytic leukemia cell line, PMID 15618156; chromatin immunoprecipitation assays, myeloblast, promyelocytic leukemia cell line, PMID 15618156; unspecified method, PMID 9600921
- SPI1 interacts with CYBB (transcriptional regulation; CYBB dna). electrophoretic mobility supershift assay, neutrophil, peripheral blood, PMID 9600921
- SPI1 interacts with FCER1A (physical association). chromatin immunoprecipitation assay, mast cell, leukemia cell line, PMID 24639354
- SPI1 interacts with FCER1A (physical association; FCER1A dna). unspecified method, PMID 12646639; chromatin immunoprecipitation assay, mast cell, peripheral blood, PMID 24639354
- SPI1 interacts with GATA1 (physical association). anti bait coimmunoprecipitation, lymphocyte, chronic myeloid leukemia cell line, PMID 10411939; affinity chromatography technology, PMID 12202480
- SPI1 interacts with IL10 (physical association; IL10 dna). chromatin immunoprecipitation assays, B cell, blood, PMID 20072143
- SPI1 interacts with IL1B (physical association; IL1B dna). chromatin immunoprecipitation assays, monocyte, peripheral blood, PMID 17386941; unspecified method, PMID 9376596; unspecified method, PMID 7799967
- SPI1 interacts with IL1B (transcriptional regulation; IL1B dna). electrophoretic mobility supershift assay, monocyte, histiocytic lymphoma cell, PMID 7799967
- SPI1 interacts with IRF4 (physical association). affinity chromatography technology, dendritic cell, PMID 16272311; chromatin immunoprecipitation assays, dendritic cell, PMID 16272311; unspecified method, PMID 16272311
- SPI1 interacts with IRF8 (physical association; IRF8 dna). anti bait coimmunoprecipitation, monocyte, histiocytic lymphoma cell, PMID 10570299
- SPI1 interacts with ISG15 (physical association; ISG15 dna). unspecified method, PMID 12055236; electrophoretic mobility supershift assay, monocyte, histiocytic lymphoma cell, PMID 12055236
- SPI1 interacts with MS4A1 (physical association; MS4A1 dna). electrophoretic mobility supershift assay, B cell, B-lymphoblastoid cell line, PMID 9354667
- SPI1 interacts with MS4A2 (physical association). chromatin immunoprecipitation assay, mast cell, leukemia cell line, PMID 24639354
- SPI1 interacts with PRG2 (physical association; PRG2 dna). electrophoretic mobility supershift assay, eosinophil, acute myeloid leukemia cell line, PMID 12202480
- SPI1 interacts with TLR4 (physical association; TLR4 dna). electrophoretic mobility supershift assay, monocyte, peripheral blood, PMID 10734131
- SPI1 interacts with ZNF300 (transcriptional regulation). chromatin immunoprecipitation assay, promyelocytic leukemia cell line, PMID 20471086
- SPI1 physically interacts with IL1B (physical interaction). chromatin immunoprecipitation assays, monocyte, monocytic leukemia cell, PMID 16439360; chromatin immunoprecipitation assays, erythroblast, erythroleukemia cell line, PMID 17283046
- TAL1 interacts with SPI1 (physical association; SPI1 dna). chromatin immunoprecipitation assay, lymphocyte, chronic myeloid leukemia cell line, PMID 28216155
- VAV1 interacts with SPI1 (physical association). anti bait coimmunoprecipitation, promyelocytic leukemia cell line, PMID 19747912; affinity chromatography technology, PMID 19747912
- ZFPM1 interacts with SPI1 (transcriptional regulation; SPI1 dna). chromatin immunoprecipitation assay, lymphocyte, chronic myeloid leukemia cell line, PMID 28216155